L-proline biosynthesis in Chromobacterium violaceum (strain ATCC 12472 / DSM 30191 / JCM 1249 / CCUG 213 / NBRC 12614 / NCIMB 9131 / NCTC 9757 / MK)

Class: Amino-acid biosynthesis

Sub-pathway: L-glutamate 5-semialdehyde from L-glutamate
Step 1 of 2: Glutamate 5-kinase, gene proB (CV_4212), UniProt Q7NQC8, EC 2.7.2.11
  L-glutamate + ATP = L-glutamyl 5-phosphate + ADP [RHEA:14877]
  Location: Cytoplasm
  Evidence for the pathway: by sequence model
Step 2 of 2: Gamma-glutamyl phosphate reductase, gene proA (CV_4289), UniProt Q7NQ51, EC 1.2.1.41
  L-glutamate 5-semialdehyde + phosphate + NADP(+) = L-glutamyl 5-phosphate + NADPH + H(+) [RHEA:19541]
  Location: Cytoplasm
  Evidence for the pathway: by sequence model
